Pathway figure: Identification of microRNAs and their target genes in Alport syndrome using deep sequencing of iPSCs samples  .
Paper: Identification of microRNAs and their target genes in Alport syndrome using deep sequencing of iPSCs samples  . Wen-biao Chen, et al. J Zhejiang Univ Sci B. 2015 Mar;16(3):235-250. PMC4357373, Fig. 11
Possible Homo sapiens genes, matched automatically to the figure's text: AIR, ADA, TES, OMP

Caption: Purine metabolism signaling KEGG pathway, which shows the differentially expressed genes in the AS and NC librariesThe red borders indicate the genes that are targets of the differentially expressed miRNAs (Note: for interpretation of the references to color in this figure legend, the reader is referred to the web version of this article)
